4-hydroxypyrazole
Homo sapiens, Comparative Toxicogenomics Database, MeSH C014606

4-hydroxypyrazole results in decreased activity of protein:
- CAT (PMID 2943713)
